Cep350 (MGI:MGI:1921331)
GO-CAM causal activity model. Organism: Mus musculus.

Annotated activities:
- Cep350 acts causally upstream of or within non-motile cilium assembly (occurs in fibroblast) [dominant-negative mutant phenotypic: PMID 17600711]
- Cep350 acts causally upstream of or within protein localization to centrosome (occurs in fibroblast; input Mapre1) [dominant-negative mutant phenotypic: PMID 17600711]